Caption: Formation of cysteine-based persulfide. Thiosulfate, glutathione persulfide, cysteine persulfide, and protein persulfide are the main forms of cysteine-based persulfide via the enzymatic/nonenzymatic pathway. Enzymes participating in this process include SQR, SO, TR, Rhd, CBS, CSE, and 3-MST. 3-MST, 3-mercaptopyruvate sulfurtransferase; CBS, cystathionine β-synthase; CSE, cystathionine γ-lyase; Rhd, rhodanese; SO, sulfite oxidase; SQR, sulfide quinone oxidoreductase; TR, thiosulfate reductase.
Paper: Beyond a Gasotransmitter: Hydrogen Sulfide and Polysulfide in Cardiovascular Health and Immune Response. Shuai Yuan, et al. Antioxid Redox Signal. 2017 Oct 1;27(10):634-653. PMC5576200, F2
Pathway figure: Beyond a Gasotransmitter: Hydrogen Sulfide and Polysulfide in Cardiovascular Health and Immune Response
